# diacylglycerol cholinephosphotransferase
EC 2.7.8.2
Class: Transferases > Transferring phosphorus-containing groups > Transferases for other substituted phosphate groups
Systematic name: CDP-choline:1,2-diacyl-sn-glycerol cholinephosphotransferase
Also called: phosphorylcholine-glyceride transferase; alkylacylglycerol cholinephosphotransferase; 1-alkyl-2-acetylglycerol cholinephosphotransferase; cholinephosphotransferase; CPT (ambiguous); alkylacylglycerol choline phosphotransferase; diacylglycerol choline phosphotransferase; 1-alkyl-2-acetyl-m-glycerol:CDPcholine choline phosphotransferase; CDP-choline diglyceride phosphotransferase; cytidine diphosphocholine glyceride transferase; cytidine diphosphorylcholine diglyceride transferase; phosphocholine diacylglyceroltransferase; sn-1,2-diacylglycerol cholinephosphotransferase; 1-alkyl-2-acetyl-sn-glycerol cholinephosphotransferase; CDP choline:1,2-diacylglycerol cholinephosphotransferase; CDP-choline:1,2-diacylglycerol cholinephosphotransferase

## Reaction
CDP-choline + 1,2-diacyl-sn-glycerol = CMP + a phosphatidylcholine

## Reactions in KEGG
CDP-choline + 1-Alkyl-2-acetyl-sn-glycerol <=> CMP + 2-Acetyl-1-alkyl-sn-glycero-3-phosphocholine (R04321)
CMP-N-trimethyl-2-aminoethylphosphonate + 1,2-Diacyl-sn-glycerol <=> CMP + Diacylglyceryl-N-trimethyl-2-aminoethylphosphonate (R04922)
1-Alkyl-2-acylglycerol + CDP-choline <=> 1-Radyl-2-acyl-sn-glycero-3-phosphocholine + CMP (R07389)
CDP-choline + 1,2-Diacyl-sn-glycerol <=> CMP + Phosphatidylcholine (R01321)

## Substrates
CDP-choline; 1,2-diacyl-sn-glycerol

## Products
CMP; phosphatidylcholine

## Pathways
Phosphonate and phosphinate metabolism (map00440)
Glycerophospholipid metabolism (map00564)
Ether lipid metabolism (map00565)
Metabolic pathways (map01100)

## Comment
1-Alkyl-2-acylglycerol can act as acceptor; this activity was previously listed separately.

## Orthologs
diacylglycerol cholinephosphotransferase (CHPT1, CPT1, K00994): human CHPT1; budding yeast CPT1
choline/ethanolamine phosphotransferase (CEPT1, K13644): human CEPT1

## History
EC 2.7.8.2 created 1961, modified 1986 (EC 2.7.8.16 created 1983, incorporated 1986)

## References
Coleman R and Bell RM. Phospholipid synthesis in isolated fat cells. Studies of microsomal diacylglycerol cholinephosphotransferase and diacylglycerol ethanolaminephosphotransferase activities. J Biol Chem 252:3050-6 (1977) PMID:192727
Lee TC et al. Formation of alkylacyl- and diacylglycerophosphocholines via diradylglycerol cholinephosphotransferase in rat liver. Biochim Biophys Acta 713:479-83 (1982) PMID:6295501
Parthasarathy S et al. Inhibition of diacylglycerol:CDPcholine cholinephosphotransferase activity by dimethylaminoethyl p-chlorophenoxyacetate. Lipids 13:161-4 (1978) PMID:204847
Renooij W and Snyder F. Biosynthesis of 1-alkyl-2-acetyl-sn-glycero-3-phosphocholine (platelet activating factor and a hypotensive lipid) by cholinephosphotransferase in various rat tissues. Biochim Biophys Acta 663:545-56 (1981) PMID:6260215
